# UDP-N-acetyl-D-glucosamine 4-epimerase
KEGG reaction R00418

## Equation
UDP-N-acetyl-alpha-D-glucosamine <=> UDP-N-acetyl-D-galactosamine

## Compounds
* UDP-N-acetyl-alpha-D-glucosamine (C00043, C17H27N3O17P2)
* UDP-N-acetyl-D-galactosamine (C00203, C17H27N3O17P2)

## Substrate-product pairs
* UDP-N-acetyl-alpha-D-glucosamine / UDP-N-acetyl-D-galactosamine (RC00289)

## Pathways
* Amino sugar and nucleotide sugar metabolism (map00520)
* Biosynthesis of various nucleotide sugars (map00541)
* Metabolic pathways (map01100)
* Biosynthesis of nucleotide sugars (map01250)

## Modules
* UDP-GalNAcA biosynthesis, UDP-GlcNAc => UDP-GalNAcA (M01036)

## Enzymes
* UDP-glucose 4-epimerase (EC 5.1.3.2)
* UDP-N-acetylglucosamine 4-epimerase (EC 5.1.3.7)

## Orthologs
* UDP-N-acetylglucosamine/UDP-N-acetyl-alpha-D-glucosaminouronate 4-epimerase (wbpP, K02473)

## Cross-references
* RHEA: 20520
